BioModels MODEL2021747594: Ma2007_HumanMetabol_wEnergy (part 2 of 13)

Publication: PMID 17882155

- Dihydrolipoylprotein: symbol C02972
- L-Aspartyl-tRNA(Asp): symbol C02984
- L-Fucose 1-phosphate: symbol C02985
- L-Glutaminyl-peptide: symbol C02986
- L-Glutamyl-tRNA(Glu): symbol C02987
- L-Histidyl-tRNA(His): symbol C02988
- L-Palmitoylcarnitine: symbol C02990
- L-Threonyl-tRNA(Thr): symbol C02992
- N-Acetylmuramoyl-Ala: symbol C02999
- Nalpha-Acetylpeptide: symbol C03011
- Naphthalene-1,2-diol: symbol C03012
- Nucleoside phosphate: symbol C03013
- Protein asparagine: symbol C03021
- Protein L-citrulline: symbol C03022
- Protein L-methionine: symbol C03023
- Reduced flavoprotein: symbol C03024
- Thiamin triphosphate: symbol C03028
- beta-D-Glucuronoside: symbol C03033
- gamma-Linolenoyl-CoA: symbol C03035
- 3-Methylcrotonyl-CoA: symbol C03069
- 4-Guanidinobutanamide: symbol C03078
- 5-Acetamidopentanoate: symbol C03087
- 5-Phosphoribosylamine: symbol C03090
- Glycerophosphodiester: symbol C03120
- L-Cysteinyl-tRNA(Cys): symbol C03125
- L-Isoleucyl-tRNA(Ile): symbol C03127
- Long-chain acid anion: symbol C03129
- N-Ribosylnicotinamide: symbol C03150
- Oxidized flavoprotein: symbol C03161
- (5-L-Glutamyl)-peptide: symbol C03193
- 11-Deoxycorticosterone: symbol C03205
- 2-trans-Dodecenoyl-CoA: symbol C03221
- 3-Hydroxy-L-kynurenine: symbol C03227
- 3-Methylglutaconyl-CoA: symbol C03231
- 3-Phosphonooxypyruvate: symbol C03232
- 6-Amino-2-oxohexanoate: symbol C03239
- ADP-D-ribosyl-acceptor: symbol C03245
- ADPribose 2'-phosphate: symbol C03246
- Coproporphyrinogen III: symbol C03263
- Globoside: symbol C03272
- L-3-Amino-isobutanoate: symbol C03284
- L-Glutamyl 5-phosphate: symbol C03287
- N-Formylmethionyl-tRNA: symbol C03294
- Protein L-isoaspartate: symbol C03306
- L-2,3-Dihydrodipicolinate: symbol C03340
- 2-Amino-4-oxopentanoic acid: symbol C03341
- 2-Methylacetoacetyl-CoA: symbol C03344
- 2-Methylbut-2-enoyl-CoA: symbol C03345
- 4-Nitrophenyl phosphate: symbol C03360
- 5-L-Glutamyl amino acid: symbol C03363
- Acylglycerone phosphate: symbol C03372
- Aminoimidazole ribotide: symbol C03373
- Bilirubin-glucuronoside: symbol C03374
- DNA 6-methylaminopurine: symbol C03391
- L-Asparaginyl-tRNA(Asn): symbol C03402
- Lactosylceramide sulfate: symbol C03405
- N-(L-Arginino)succinate: symbol C03406
- N-Glycoloyl-neuraminate: symbol C03410
- N1,N12-Diacetylspermine: symbol C03413
- N2-Succinyl-L-ornithine: symbol C03415
- Nucleoside 2'-phosphate: symbol C03418
- O-beta-D-Xylosylprotein: symbol C03424
- Presqualene diphosphate: symbol C03428
- cis-4-Hydroxy-D-proline: symbol C03440
- (R)-S-Lactoylglutathione: symbol C03451
- 2-Methylprop-2-enoyl-CoA: symbol C03460
- 3'-Phosphopolynucleotide: symbol C03463
- 3-Methyl-2-oxopentanoate: symbol C03465
- 5'-Phosphopolynucleotide: symbol C03475
- 5-Formyltetrahydrofolate: symbol C03479
- D-4'-Phosphopantothenate: symbol C03492
- D-Erythritol 4-phosphate: symbol C03494
- L-2-Amino-3-oxobutanoic acid: symbol C03508
- L-Phenylalanyl-tRNA(Phe): symbol C03511
- L-Tryptophanyl-tRNA(Trp): symbol C03512
- N-Acetyl-D-glucosaminide: symbol C03518
- N-Substituted amino acid: symbol C03523
- Peptidyl-L-lysyl-peptide: symbol C03530
- Peptidyl-allysyl-peptide: symbol C03531
- Tetrahydrofolyl-[Glu](n): symbol C03541
- Thiopurine S-methylether: symbol C03542
- myo-Inositol 4-phosphate: symbol C03546
- (2-Aminoethyl)phosphonate: symbol C03557
- (R)-3-Hydroxybutanoyl-CoA: symbol C03561
- 1-Pyrroline-2-carboxylate: symbol C03564
- 20-Hydroxy-leukotriene E4: symbol C03577
- 7alpha-Hydroxycholesterol: symbol C03594
- NG,NG-Dimethyl-L-arginine: symbol C03626
- Peptidylproline (omega=0): symbol C03633
- Protein N-ubiquityllysine: symbol C03635
- Protein N5-alkylglutamine: symbol C03636
- RNA 3'-terminal-phosphate: symbol C03638
- Taurolithocholate sulfate: symbol C03642
- 4-Imidazolone-5-propanoate: symbol C03680
- 5alpha-Pregnane-3,20-dione: symbol C03681
- 6-Pyruvoyltetrahydropterin: symbol C03684
- CMP-N-glycoloylneuraminate: symbol C03691
- 1,2-Diacyl-3-beta-D-galactosyl-sn-glycerol: symbol C03692
- D-Mannose 1,6-bisphosphate: symbol C03693
- Glycosyl-N-acylsphingosine: symbol C03701
- Histone N6-methyl-L-lysine: symbol C03702
- Lysosomal-enzyme D-mannose: symbol C03706
- N-Acyl-O-acetylneuraminate: symbol C03708
- O-Alkylglycerone phosphate: symbol C03715
- Peptidyl(2-hydroxyglycine): symbol C03718
- Protein tyrosine-O-sulfate: symbol C03721
- Pyridine-2,3-dicarboxylate: symbol C03722
- alpha-D-Hexose 6-phosphate: symbol C03735
- alpha-D-Ribose 5-phosphate: symbol C03736
- (5-L-Glutamyl)-L-amino acid: symbol C03740
- 16alpha-Hydroxyprogesterone: symbol C03748
- 4-(2-Aminoethyl)-1,2-benzenediol: symbol C03758
- 4-Hydroxyphenylacetaldehyde: symbol C03765
- 5-Guanidino-2-oxopentanoate: symbol C03771
- 5beta-Androstane-3,17-dione: symbol C03772
- D-Tagatose 1,6-bisphosphate: symbol C03785
- N6,N6,N6-Trimethyl-L-lysine: symbol C03793
- N6-(1,2-Dicarboxyethyl)-AMP: symbol C03794
- Peptidylproline (omega=180): symbol C03798
- Protein S-methyl-L-cysteine: symbol C03800
- trans-2,3-Didehydroacyl-CoA: symbol C03815
- 1-Alkyl-2-acetyl-sn-glycerol: symbol C03820
- 2-(2-Hydroxyacyl)sphingosine: symbol C03823
- 2-Aminomuconate semialdehyde: symbol C03824
- 3beta-Hydroxy-delta5-steroid: symbol C03836
- 5'-Phosphoribosylglycinamide: symbol C03838
- 5alpha-Cholest-8-en-3beta-ol: symbol C03845
- Dolichyl phosphate D-mannose: symbol C03862
- Myosin light chain phosphate: symbol C03875
- N-Acetyl-beta-D-glucosamine: symbol C03878
- N-Substituted aminoacyl-tRNA: symbol C03880
- N-Tetradecanoylglycylpeptide: symbol C03881
- Phosphatidylglycerophosphate: symbol C03892
- Protein L-methionine S-oxide: symbol C03895
- (S)-1-Pyrroline-5-carboxylate: symbol C03912
- 17beta-Hydroxyandrostan-3-one: symbol C03917
- Acetyl-[acyl-carrier protein]: symbol C03939
- (2R,4S)-2,4-Diaminopentanoate: symbol C03943
- Peptide 3-hydroxy-L-aspartate: symbol C03957
- Thyrotropin releasing hormone: symbol C03958
- 1-Alkyl-sn-glycero-3-phosphate: symbol C03968
- 2-Acyl-sn-glycerol 3-phosphate: symbol C03974
- 3alpha-Hydroxy-5beta-cholanate: symbol C03990
- 1D-myo-Inositol 3-phosphate: symbol C04006
- Glycoprotein phospho-D-mannose: symbol C04010
- 20alpha-Hydroxy-4-pregnen-3-one: symbol C04042
- 3,4-Dihydroxyphenylacetaldehyde: symbol C04043
- 3-Hydroxy-2-methylpropanoyl-CoA: symbol C04047
- 5-Amino-4-imidazolecarboxyamide: symbol C04051
- D-myo-Inositol 3,4-bisphosphate: symbol C04063
- Heparin-glucosamine 3-O-sulfate: symbol C04072
- Heparosan-N-sulfate L-iduronate: symbol C04073
- L-2-Aminoadipate 6-semialdehyde: symbol C04076
- N-((R)-Pantothenoyl)-L-cysteine: symbol C04079
- Ubiquitin C-terminal thiolester: symbol C04090
- delta1-Piperideine-2-carboxylate: symbol C04092
- Phospho-beta-adrenergic receptor: symbol C04141
- tRNA containing N2-methylguanine: symbol C04158
- tRNA containing N7-methylguanine: symbol C04160
- 5,6-Dihydroxyindole-2-carboxylate: symbol C04185
- S-Methyl-5-thio-D-ribose 1-phosphate: symbol C04188
- Heparosan-N-sulfate D-glucuronate: symbol C04196
- 3',5'-Cyclic nucleotide: symbol C04212
- 1-Acyl-sn-glycero-3-phosphocholine: symbol C04230
- 2-Acyl-sn-glycero-3-phosphocholine: symbol C04233
- 6-Lactoyl-5,6,7,8-tetrahydropterin: symbol C04244
- But-2-enoyl-[acyl-carrier protein]: symbol C04246
- D-Glucosaminylphosphatidylinositol: symbol C04248
- DNA containing 6-O-methylguanine: symbol C04250
- Electron-transferring flavoprotein: symbol C04253
- N-Acetyl-D-glucosamine 1-phosphate: symbol C04256
- N-Acetyl-D-mannosamine 6-phosphate: symbol C04257
- L-1-Pyrroline-3-hydroxy-5-carboxylate: symbol C04281
- 1-Pyrroline-4-hydroxy-2-carboxylate: symbol C04282
- Androst-5-ene-3beta,17beta-diol: symbol C04295
- Phosphatidyl-N-dimethylethanolamine: symbol C04308
- Protein L-isoaspartate methyl ester: symbol C04311
- RNA terminal-2',3'-cyclic-phosphate: symbol C04312
- 1-Organyl-2-lyso-sn-glycero-3-phosphocholine: symbol C04317
- (R)-4'-Phosphopantothenoyl-L-cysteine: symbol C04352
- 2-Hexadecenoyl-[acyl-carrier protein]: symbol C04364
- 3alpha-Hydroxy-5beta-androstan-17-one: symbol C04373
- 5'-Phosphoribosyl-N-formylglycinamide: symbol C04376
- Heparan sulfate alpha-D-glucosaminide: symbol C04384
- P1,P4-Bis(5'-xanthosyl) tetraphosphate: symbol C04392
- (2S,3S)-3-Hydroxy-2-methylbutanoyl-CoA: symbol C04405
- 2-Amino-3-carboxymuconate semialdehyde: symbol C04409
- Carboxybiotin-carboxyl-carrier protein: symbol C04419
- S-(2-Methylpropanoyl)-dihydrolipoamide: symbol C04424
- tRNA containing 6-isopentenyladenosine: symbol C04432
- 1-Acyl-sn-glycero-3-phosphoethanolamine: symbol C04438
- 2-(3-Carboxy-3-aminopropyl)-L-histidine: symbol C04441
- 4alpha-Methyl-5alpha-cholest-7-en-3-one: symbol C04453
- 1D-myo-Inositol 1,3,4,6-tetrakisphosphate: symbol C04477
- 3alpha,12alpha-Dihydroxy-5beta-cholanate: symbol C04483
- Guanosine 3'-diphosphate 5'-triphosphate: symbol C04494
- N-Acetyl-D-glucosaminyldiphosphodolichol: symbol C04500
- Protein C-terminal S-farnesyl-L-cysteine: symbol C04506
- trans,trans-2,3,4,5-Tetradehydroacyl-CoA: symbol C04512
- 17alpha,20alpha-Dihydroxypregn-4-en-3-one: symbol C04518
- 1D-myo-Inositol 3,4,5,6-tetrakisphosphate: symbol C04520
- 4,4-Dimethyl-5alpha-cholest-7-en-3beta-ol: symbol C04530
- N,N'-Diacetylchitobiosyldiphosphodolichol: symbol C04537
- N4-(Acetyl-beta-D-glucosaminyl)asparagine: symbol C04540
- 1-Phosphatidyl-1D-myo-inositol 3-phosphate: symbol C04549
- 3alpha,7alpha-Dihydroxy-5beta-cholestanate: symbol C04554
- 3beta-Hydroxyandrost-5-en-17-one 3-sulfate: symbol C04555
- Reduced electron-transferring flavoprotein: symbol C04570
- Retinol-(cellular-retinol-binding-protein): symbol C04571
- (4R,5S)-4,5,6-Trihydroxy-2,3-dioxohexanoate: symbol C04575
- 1-Alkyl-2-acetyl-sn-glycero-3-phosphocholine: symbol C04598
- (3R)-3-Hydroxybutanoyl-[acyl-carrier protein]: symbol C04618
- (3R)-3-Hydroxydecanoyl-[acyl-carrier protein]: symbol C04619
- (3R)-3-Hydroxyoctanoyl-[acyl-carrier protein]: symbol C04620
- (3R)-3-Hydroxypalmitoyl-[acyl-carrier protein]: symbol C04633
- 1-Phosphatidyl-D-myo-inositol 4,5-bisphosphate: symbol C04637
- 2-(Formamido)-N1-(5'-phosphoribosyl)acetamidine: symbol C04640
- 3alpha,7alpha-Dihydroxy-5beta-cholestanoyl-CoA: symbol C04644
- (13E)-11alpha-Hydroxy-9,15-dioxoprost-13-enoate: symbol C04654
- (5Z)-(15S)-11alpha-Hydroxy-9,15-dioxoprostanoate: symbol C04671
- 3-Hydroxy-3-(4-methylpent-3-en-1-yl)glutaryl-CoA: symbol C04675
- 1-(5'-Phosphoribosyl)-5-amino-4-imidazolecarboxamide: symbol C04677
- Prostaglandin A1: symbol C04685
- Prostaglandin C1: symbol C04686
- (3R)-3-Hydroxytetradecanoyl-[acyl-carrier protein]: symbol C04688
- 1-(beta-D-Galactosyl)-2-(2-hydroxyacyl)sphingosine: symbol C04708
- 13(S)-HPODE: symbol C04717
- 3alpha,7alpha,12alpha-Trihydroxy-5beta-cholestanoate: symbol C04722
- tRNA containing 5-methylaminomethyl-2-thiouridylate: symbol C04728
- GM3: symbol C04730
- 1-(5'-Phosphoribosyl)-5-formamido-4-imidazolecarboxamide: symbol C04734
- Trihexosylceramide: symbol C04737
- Alprostadil: symbol C04741
- 15(S)-HETE: symbol C04742
- beta-D-Galactosyl-1,3-N-acetyl-alpha-D-galactosaminyl-R: symbol C04750
- 1-(5-Phospho-D-ribosyl)-5-amino-4-imidazolecarboxylate: symbol C04751
- 3alpha,7alpha,12alpha-Trihydroxy-5beta-cholestanoyl-CoA: symbol C04760
- Lysosomal-enzyme N-acetyl-D-glucosaminyl-phospho-D-mannose: symbol C04789
- [3-Methylcrotonoyl-CoA:carbon-dioxide ligase (ADP-forming)]: symbol C04801
- 5(S)-HETE: symbol C04805
- 4beta-Hydroxymethyl-4alpha-methyl-5alpha-cholest-7-en-3beta-ol: symbol C04814
- 1-(5'-Phosphoribosyl)-5-amino-4-(N-succinocarboxamide)-imidazole: symbol C04823
- 3-beta-D-Galactosyl-4-beta-D-galactosyl-O-beta-D-xylosylprotein: symbol C04825
- Apo-[3-methylcrotonoyl-CoA:carbon-dioxide ligase (ADP-forming)]: symbol C04827
- m7G(5')pppm6Am (mRNA containing an N6,2'-O-dimethyladenosine cap): symbol C04833
- 3beta-Hydroxy-4beta-methyl-5alpha-cholest-7-ene-4alpha-carboxylate: symbol C04840
- (5Z,9E,14Z)-(8xi,11xi,12S)-8,11,12-Trihydroxyicosa-5,9,14-trienoate: symbol C04843
- N-Acetyl-D-glucosaminyl-1,3-beta-D-galactosyl-1,4-D-: symbol C04845
- (5Z,9E,14Z)-(8xi,11R,12S)-11,12-Epoxy-8-hydroxyicosa-5,9,14-trienoic: symbol C04849
- 20-OH-Leukotriene B4: symbol C04853
- 2-Amino-4-hydroxy-6-(D-erythro-1,2,3-trihydroxypropyl)-7,8-: symbol C04874
- N-Acetyl-D-galactosaminyl-(N-acetylneuraminyl)-D-galactosyl-D-: symbol C04884
- alpha-N-Acetylneuraminyl-2,3-beta-D-galactosyl-1,3-N-acetyl-D-: symbol C04885
- 2-Amino-4-hydroxy-6-(erythro-1,2,3-trihydroxypropyl)dihydropteridine: symbol C04895
- alpha-N-Acetylneuraminyl-2,3-beta-D-galactosyl-1,3-N-acetyl-alpha-D-: symbol C04901
- beta-D-Galactosyl-1,3-(N-acetyl-beta-D-glucosaminyl-1,6)-N-acetyl-D-: symbol C04902
- 3-beta-D-Glucuronosyl-3-beta-D-galactosyl-4-beta-D-galactosyl-O-: symbol C04903
- 1,3-beta-D-Galactosyl-N-acetyl-D-glucosaminyl-1,3-beta-D-galactosyl-: symbol C04910
- D-Galactosyl-N-acetyl-D-galactosaminyl-(N-acetylneuraminyl)-D-: symbol C04911
- N-Acetyl-beta-D-glucosaminyl-1,6-(N-acetyl-beta-D-glucosaminyl-1,3)-: symbol C04917
- beta-D-Galactosyl-1,4-N-acetyl-beta-D-glucosaminyl-1,3-beta-D-: symbol C04922
- N-Acetyl-D-galactosaminyl-N-Acetyl-D-galactosaminyl-1,3-D-: symbol C04925
- alpha-N-Acetylneuraminyl-2,3-beta-D-galactose-1,3-(alpha-N-: symbol C04926
- N-Acetylneuraminyl-D-galactosyl-N-acetyl-D-galactosaminyl-(N-: symbol C04927
- 2,3,2',3'-Tetrakis(3-hydroxytetradecanoyl)-D-glucosaminyl-1,6-beta-: symbol C04932
- alpha-N-Acetylneuraminyl-2,3-beta-D-galactosyl-1,4-N-acetyl-beta-D-: symbol C04936
- N-Acetyl-D-glucosaminyl-1,3-beta-D-galactosyl-1,4-N-acetyl-beta-D-: symbol C04938
- 3-Ureidoisobutyrate: symbol C05100
- 14-Demethyllanosterol: symbol C05108
- 24,25-Dihydrolanosterol: symbol C05109
- 4alpha-Methylcholesta-8-en-3beta-ol: symbol C05110
- Methostenol: symbol C05111
- 3-Hydroxybutanoyl-CoA: symbol C05116
- S-(2-Methylbutanoyl)-dihydrolipoamide: symbol C05118
- S-(3-Methylbutanoyl)-dihydrolipoamide: symbol C05119
- Taurocholate: symbol C05122
- 2-(alpha-Hydroxyethyl)thiamine diphosphate: symbol C05125
- N-Methylhistamine: symbol C05127
- Imidazole-4-acetaldehyde: symbol C05130
- 17alpha-Hydroxypregnenolone: symbol C05138
- 16alpha-Hydroxydehydroepiandrosterone: symbol C05139
- 16alpha-Hydroxyandrost-4-ene-3,17-dione: symbol C05140
- Estriol: symbol C05141
- 3-Aminoisobutanoate: symbol C05145
- Selenophosphate: symbol C05172
- (S)-N-Methylcoclaurine: symbol C05176
- 3-Hexaprenyl-4,5-dihydroxybenzoate: symbol C05200
- 3'-Hydroxy-N-methyl-(S)-coclaurine: symbol C05202
- Histone L-arginine: symbol C05206
- Dodecanoyl-[acyl-carrier protein]: symbol C05223
- UDP-sugar: symbol C05227
- (2S)-2-Methylacyl-CoA: symbol C05232
- Detyrosinated alpha-tubulin: symbol C05234
- (S)-3-Hydroxyhexadecanoyl-CoA: symbol C05258
- 3-Oxopalmitoyl-CoA: symbol C05259
- (S)-3-Hydroxytetradecanoyl-CoA: symbol C05260
- 3-Oxotetradecanoyl-CoA: symbol C05261
- (S)-3-Hydroxydodecanoyl-CoA: symbol C05262
- 3-Oxododecanoyl-CoA: symbol C05263
- (S)-Hydroxydecanoyl-CoA: symbol C05264
- 3-Oxodecanoyl-CoA: symbol C05265
- (S)-Hydroxyoctanoyl-CoA: symbol C05266
- 3-Oxooctanoyl-CoA: symbol C05267
- (S)-Hydroxyhexanoyl-CoA: symbol C05268
- 3-Oxohexanoyl-CoA: symbol C05269
- Hexanoyl-CoA: symbol C05270
- trans-Hex-2-enoyl-CoA: symbol C05271
- trans-Hexadec-2-enoyl-CoA: symbol C05272
- trans-Tetradec-2-enoyl-CoA: symbol C05273
- Decanoyl-CoA: symbol C05274
- trans-Dec-2-enoyl-CoA: symbol C05275
- trans-Oct-2-enoyl-CoA: symbol C05276
- trans,cis-Lauro-2,6-dienoyl-CoA: symbol C05279
- cis,cis-3,6-Dodecadienoyl-CoA: symbol C05280
- 11beta-Hydroxyandrost-4-ene-3,17-dione: symbol C05284
- Adrenosterone: symbol C05285
- 5beta-Dihydrotestosterone: symbol C05293
- 2-Hydroxyestrone: symbol C05298
- 2-Methoxyestrone: symbol C05299
- 16alpha-Hydroxyestrone: symbol C05300
- 2-Hydroxyestradiol-17beta: symbol C05301
- 2-Methoxyestradiol-17beta: symbol C05302
- Semiquinone: symbol C05309
- 3-Hexaprenyl-4-hydroxy-5-methoxybenzoate: symbol C05313
- Histone N-methyl-L-arginine: symbol C05320
- (2R)-2-Methylacyl-CoA: symbol C05329
- Phenethylamine: symbol C05332
- Selenomethionine: symbol C05335
- Selenomethionyl-tRNA(Met): symbol C05336
- Chenodeoxycholoyl-CoA: symbol C05337
- beta-D-Fructose 6-phosphate: symbol C05345
- 2-Hydroxy-3-(4-hydroxyphenyl)propenoate: symbol C05350
- 5(S)-HPETE: symbol C05356
- beta-D-Fructose 1,6-bisphosphate: symbol C05378
- Oxalosuccinate: symbol C05379
- 3-Carboxy-1-hydroxypropyl-ThPP: symbol C05381
- D-Sedoheptulose 7-phosphate: symbol C05382
- 3-Keto-beta-D-galactose: symbol C05394
- Lactose 6-phosphate: symbol C05396
- Melibiitol: symbol C05399
- Epimelibiose: symbol C05400
- 3-beta-D-Galactosyl-sn-glycerol: symbol C05401
- Melibiose: symbol C05402
- 3-Ketolactose: symbol C05403
- D-Gal alpha 1->6D-Gal alpha 1->6D-Glucose: symbol C05404
- Zymosterol: symbol C05437
- 5alpha-Cholesta-7,24-dien-3beta-ol: symbol C05439
- Vitamin D3: symbol C05443
- 3alpha,7alpha,26-Trihydroxy-5beta-cholestane: symbol C05444
- 3alpha,7alpha-Dihydroxy-5beta-cholestan-26-al: symbol C05445
- 3alpha,7alpha,12alpha,26-Tetrahydroxy-5beta-cholestane: symbol C05446
- 3alpha,7alpha-Dihydroxy-5beta-24-oxocholestanoyl-CoA: symbol C05449
- 3alpha,7alpha,12alpha,24-Tetrahydroxy-5beta-cholestanoyl-CoA: symbol C05450
- 7alpha-Hydroxy-5beta-cholestan-3-one: symbol C05451
- 3alpha,7alpha-Dihydroxy-5beta-cholestane: symbol C05452
- 7alpha,12alpha-Dihydroxy-5beta-cholestan-3-one: symbol C05453
- 3alpha,7alpha,12alpha-Trihydroxy-5beta-cholestane: symbol C05454
- 7alpha-Hydroxycholest-4-en-3-one: symbol C05455
- 7alpha,12alpha-Dihydroxycholest-4-en-3-one: symbol C05457
- 7alpha,12alpha-Dihydroxy-5alpha-cholestan-3-one: symbol C05458
- 3alpha,7alpha,12alpha-Trihydroxy-5beta-cholest-24-enoyl-CoA: symbol C05460
- Chenodeoxyglycocholoyl-CoA: symbol C05461
- Chenodeoxyglycocholate: symbol C05462
- Taurodeoxycholate: symbol C05463
- Taurochenodeoxycholate: symbol C05465
- 3alpha,7alpha,12alpha-Trihydroxy-5beta-24-oxocholestanoyl-CoA: symbol C05467
- 17alpha,21-Dihydroxy-5beta-pregnane-3,11,20-trione: symbol C05469
- Urocortisone: symbol C05470
- 11beta,17alpha,21-Trihydroxy-5beta-pregnane-3,20-dione: symbol C05471
- Urocortisol: symbol C05472
- 11beta,21-Dihydroxy-3,20-oxo-5beta-pregnan-18-al: symbol C05473
- 3alpha,11beta,21-Trihydroxy-20-oxo-5beta-pregnan-18-al: symbol C05474
- 11beta,21-Dihydroxy-5beta-pregnane-3,20-dione: symbol C05475
- Tetrahydrocorticosterone: symbol C05476
- 21-Hydroxy-5beta-pregnane-3,11,20-trione: symbol C05477
- 3alpha,21-Dihydroxy-5beta-pregnane-11,20-dione: symbol C05478
- 5beta-Pregnane-3,20-dione: symbol C05479
- 3alpha-Hydroxy-5beta-pregnane-20-one: symbol C05480
- 21-Hydroxypregnenolone: symbol C05485
- 17alpha,21-Dihydroxypregnenolone: symbol C05487
- 11-Deoxycortisol: symbol C05488
- 11beta,17alpha,21-Trihydroxypregnenolone: symbol C05489
- 11-Dehydrocorticosterone: symbol C05490
- 21-Deoxycortisol: symbol C05497
- 11beta-Hydroxyprogesterone: symbol C05498
- 17alpha,20alpha-Dihydroxycholesterol: symbol C05499
- 20alpha-Hydroxycholesterol: symbol C05500
- 20alpha,22beta-Dihydroxycholesterol: symbol C05501
- 22beta-Hydroxycholesterol: symbol C05502
- Estradiol-17beta 3-glucuronide: symbol C05503
- 16-Glucuronide-estriol: symbol C05504
- Deoxyinosine: symbol C05512
- L-Allothreonine: symbol C05519
- 2-Amino-3-oxoadipate: symbol C05520
- Cytosine (in DNA): symbol C05522
- 5-Methylcytosine (in DNA): symbol C05523
- 3-Sulfinylpyruvate: symbol C05527
- 3-Sulfopyruvate: symbol C05528
- H2S2O3: symbol C05529
- alpha-Aminoadipoyl-S-acyl enzyme: symbol C05535
- 3-Dehydroxycarnitine: symbol C05543
- Protein N6-methyl-L-lysine: symbol C05544
- Protein N6,N6-dimethyl-L-lysine: symbol C05545
- Protein N6,N6,N6-trimethyl-L-lysine: symbol C05546
- 6-Acetamido-2-oxohexanoate: symbol C05548
- N6-D-Biotinyl-L-lysine: symbol C05552
- L-2-Aminoadipate adenylate: symbol C05560
- 4-Oxoglutaramate: symbol C05572
- 3,4-Dihydroxyphenylethyleneglycol: symbol C05576
- 3,4-Dihydroxymandelaldehyde: symbol C05577
- 5,6-Dihydroxyindole: symbol C05578
- Indole-5,6-quinone: symbol C05579
- 3,4-Dihydroxymandelate: symbol C05580
- 3-Methoxy-4-hydroxyphenylacetaldehyde: symbol C05581
- Homovanillate: symbol C05582
- 3-Methoxy-4-hydroxyphenylglycolaldehyde: symbol C05583
- 3-Methoxy-4-hydroxymandelate: symbol C05584
- Gentisate aldehyde: symbol C05585
- 3-Methoxytyramine: symbol C05587
- L-Metanephrine: symbol C05588
- L-Normetanephrine: symbol C05589
- HI: symbol C05590
- 3-Methoxy-4-hydroxyphenylethyleneglycol: symbol C05594
- 2-Carboxy-2,3-dihydro-5,6-dihydroxyindole: symbol C05604
- Melanin: symbol C05606
- Lignin: symbol C05615
- 5-Hydroxyindoleacetaldehyde: symbol C05634
- 5-Hydroxyindoleacetate: symbol C05635
- 3-Hydroxykynurenamine: symbol C05636
- 4,8-Dihydroxyquinoline: symbol C05637
- 5-Hydroxykynurenamine: symbol C05638
- 4,6-Dihydroxyquinoline: symbol C05639
- Cinnavalininate: symbol C05640
- Formyl-N-acetyl-5-methoxykynurenamine: symbol C05642
- 6-Hydroxymelatonin: symbol C05643
- 4-(2-Amino-3-hydroxyphenyl)-2,4-dioxobutanoate: symbol C05645
- Formyl-5-hydroxykynurenamine: symbol C05647
- 5-Hydroxy-N-formylkynurenine: symbol C05648
- Tetrahydropteridine: symbol C05650
- 5-Hydroxykynurenine: symbol C05651
- Formylanthranilate: symbol C05653
- 5-Methoxyindoleacetate: symbol C05660
- beta-Aminopropion aldehyde: symbol C05665
- 3-Hydroxypropionyl-CoA: symbol C05668
- CMP-2-aminoethylphosphonate: symbol C05673
- CMP-N-trimethyl-2-aminoethylphosphonate: symbol C05674
- Diacylglyceryl-N-trimethyl-2-aminoethylphosphonate: symbol C05676
- Adenylylselenate: symbol C05686
- Selenocysteine: symbol C05688
- Se-Methylselenocysteine: symbol C05689
- Se-Adenosylselenomethionine: symbol C05691
- Se-Adenosylselenohomocysteine: symbol C05692
- gamma-Glutamyl-Se-methylselenocysteine: symbol C05695
- 3'-Phosphoadenylylselenate: symbol C05696
- Selenate: symbol C05697
- Selenohomocysteine: symbol C05698
- Selenocystathionine: symbol C05699
- Selenomethionine se-oxide: symbol C05708
- gamma-Glutamyl-beta-cyanoalanine: symbol C05711
- Cyanohydrin: symbol C05712
- Cyanoglycoside: symbol C05713
- R-S-Alanine: symbol C05726
- R-S-Alanylglycine: symbol C05729
- Acetoacetyl-[acp]: symbol C05744
- Butyryl-[acp]: symbol C05745
- 3-Oxohexanoyl-[acp]: symbol C05746
- (R)-3-Hydroxyhexanoyl-[acp]: symbol C05747
- trans-Hex-2-enoyl-[acp]: symbol C05748
- Hexanoyl-[acp]: symbol C05749
- 3-Oxooctanoyl-[acp]: symbol C05750
- trans-Oct-2-enoyl-[acp]: symbol C05751
- Octanoyl-[acp]: symbol C05752
- 3-Oxodecanoyl-[acp]: symbol C05753
- trans-Dec-2-enoyl-[acp]: symbol C05754
- Decanoyl-[acp]: symbol C05755
- 3-Oxododecanoyl-[acp]: symbol C05756
- (R)-3-Hydroxydodecanoyl-[acp]: symbol C05757
- trans-Dodec-2-enoyl-[acp]: symbol C05758
- 3-Oxotetradecanoyl-[acp]: symbol C05759
- trans-Tetradec-2-enoyl-[acp]: symbol C05760
- Tetradecanoyl-[acp]: symbol C05761
- 3-Oxohexadecanoyl-[acp]: symbol C05762
- trans-Hexadec-2-enoyl-[acp]: symbol C05763
- Hexadecanoyl-[acp]: symbol C05764
- Uroporphyrinogen I: symbol C05766
- Uroporphyrin I: symbol C05767
- Coproporphyrinogen I: symbol C05768
- Coproporphyrin I: symbol C05769
- Coproporphyrin III: symbol C05770
- Bilirubin beta-diglucuronide: symbol C05787
- D-Urobilinogen: symbol C05791
- Galactan: symbol C05796
- 2-Hexaprenyl-3-methyl-5-hydroxy-6-methoxy-1,4-benzoquinone: symbol C05805
- 3-Mercaptolactate: symbol C05823
- Methylimidazole acetaldehyde: symbol C05827
- Methylimidazoleacetic acid: symbol C05828
- N-Carbamyl-L-glutamate: symbol C05829
- cis-2-Hydroxy cinnamate: symbol C05838
- cis-beta-D-Glucosyl-2-hydroxycinnamate: symbol C05839
- Nicotinate D-ribonucleoside: symbol C05841
- N1-Methyl-2-pyridone-5-carboxamide: symbol C05842
- N1-Methyl-4-pyridone-5-carboxamide: symbol C05843
- 5-Glutamyl-taurine: symbol C05844
- Vitamin K epoxide: symbol C05849
- Reduced Vitamin K: symbol C05850
- 2-Hydroxyphenylacetate: symbol C05852
- Dehydrodolichol diphosphate: symbol C05859
- beta-D-Mannosyldiacetylchitobiosyldiphosphodolichol: symbol C05860
- alpha-D-Mannosyl-beta-D-mannosyl-: symbol C05861
- (alpha-D-Mannosyl)4-beta-D-mannosyl-: symbol C05864
- (alpha-D-Mannosyl)8-beta-D-mannosyl-: symbol C05868
- N-Acetyl-D-muramoate: symbol C05887
- Undecaprenyl-diphospho-N-acetylmuramoyl-(N-acetylglucosamine)-L-: symbol C05889
- Undecaprenyl-diphospho-N-acetylmuramoyl-(N-acetylglucosamine)-L-: symbol C05890
- Undecaprenyl-diphospho-N-acetylmuramoyl-(N-acetylglucosamine)-L-: symbol C05893
- Undecaprenyl-diphospho-N-acetylmuramoyl-(N-acetylglucosamine)-L-: symbol C05894
- Undecaprenyl-diphospho-N-acetylmuramoyl-(N-acetylglucosamine)-L-: symbol C05898
- Undecaprenyl-diphospho-N-acetylmuramoyl-(N-acetylglucosamine)-L-: symbol C05899
- Biotinyl-5'-AMP: symbol C05921
- Formamidopyrimidine nucleoside triphosphate: symbol C05922
- 2,5-Diaminopyrimidine nucleoside triphosphate: symbol C05923
- 10-Formyltetrahydrofolyl L-glutamate: symbol C05928
- 10-Formyltetrahydrofolylpolyglutamate: symbol C05929
- Poly-L-glutamate: symbol C05930
- N2-Succinyl-L-glutamate: symbol C05931
- N2-Succinyl-L-glutamate 5-semialdehyde: symbol C05932
- N-(omega)-Hydroxyarginine: symbol C05933
- N4-Acetylaminobutanal: symbol C05936
- L-4-Hydroxyglutamate semialdehyde: symbol C05938
- D-4-Hydroxy-2-oxoglutarate: symbol C05946
- L-erythro-4-Hydroxyglutamate: symbol C05947
- Leukotriene D4: symbol C05951
- Leukotriene E4: symbol C05952
- Prostaglandin A2: symbol C05953
- Prostaglandin B2: symbol C05954
- Prostaglandin C2: symbol C05955
- Prostaglandin G2: symbol C05956
- Prostaglandin J2: symbol C05957
- 11-epi-Prostaglandin F2alpha: symbol C05959
- 6-Keto-prostaglandin E1: symbol C05962
- Thromboxane B2: symbol C05963
- 12(S)-HPETE: symbol C05965
- 15(S)-HPETE: symbol C05966
- 2-Acyl-sn-glycero-3-phosphoethanolamine: symbol C05973
- 1-Alkyl-2-acyl-sn-glycero-3-phosphate: symbol C05977
- Cardiolipin: symbol C05980
- Phosphatidylinositol-3,4,5-trisphosphate: symbol C05981
- Propinol adenylate: symbol C05983
- 2-Hydroxybutanoic acid: symbol C05984
- 2-Propyn-1-al: symbol C05985
- Acetyl adenylate: symbol C05993
- 3-Hydroxyisovaleryl-CoA: symbol C05998
- Lactaldehyde: symbol C05999
- (S)-3-Hydroxyisobutyryl-CoA: symbol C06000
- (S)-3-Hydroxyisobutyrate: symbol C06001
- (S)-Methylmalonate semialdehyde: symbol C06002
- (S)-2-Aceto-2-hydroxybutanoate: symbol C06006
- (3R)-3-Methyl-2-oxopentanoic acid: symbol C06008
- (S)-2-Acetolactate: symbol C06010
- Digalactosyl-diacylglycerol: symbol C06037
- 2-Oxo-3-hydroxy-4-phosphobutanoate: symbol C06054
- O-Phospho-4-hydroxy-L-threonine: symbol C06055
- (+)-Limonene: symbol C06099
- Adipate semialdehyde: symbol C06102
- 6-Hydroxyhexanoic acid: symbol C06103
- L-Glutamyl-tRNA(Gln): symbol C06112
- L-Aspartyl-tRNA(Asn): symbol C06113
- gamma-Glutamyl-beta-aminopropiononitrile: symbol C06114
- Sphingosine 1-phosphate: symbol C06124
- Sulfatide: symbol C06125
- Digalactosylceramide: symbol C06126
- Digalactosylceramidesulfate: symbol C06127
- GM4: symbol C06128
- Gal-alpha1->3(Fuc-alpha1->2)Gal-beta1->3GlcNAc-beta1->3LacCer: symbol C06130
- Fuc-alpha1->2Gal-beta1->3GlcNAc-beta1->3Gal-beta1->4Glc-beta1-1'Cer: symbol C06131
- Type A glycolipid: symbol C06132
- GD3: symbol C06133
- GD2: symbol C06134
- GA2: symbol C06135
- GA1: symbol C06136
- GT1a: symbol C06138
- GQ1: symbol C06139
- GT1b: symbol C06140
- GD1b: symbol C06141
- 3-Butynoate: symbol C06144
- 3-Butyn-1-al: symbol C06145
- 2,5-Diamino-6-(5'-triphosphoryl-3',4'-trihydroxy-2'-oxopentyl)-: symbol C06148
- S-Glutaryldihydrolipoamide: symbol C06157
- 1-Methylpyrrolinium: symbol C06178
- 2'-Deoxyinosine 5'-phosphate: symbol C06196
- P1,P3-Bis(5'-adenosyl) triphosphate: symbol C06197
- P1,P4-Bis(5'-uridyl) tetraphosphate: symbol C06198
- Hordenine: symbol C06199
- 1,2-Dihydronaphthalene-1,2-diol: symbol C06205
- Benzoyl phosphate: symbol C06206
- N-Methylserotonin: symbol C06212
- N-Methyltryptamine: symbol C06213
- N-Acetylneuraminate 9-phosphate: symbol C06241
- Apo-[carboxylase]: symbol C06249
- Holo-[carboxylase]: symbol C06250
- Lysophospholipid: symbol C06254
- Globin: symbol C06258
- NeuAc-alpha2->8NeuAc-alpha2->8NeuAc2->3LacCer: symbol C06299
- Lipoxin A4: symbol C06314
- Lipoxin B4: symbol C06315
- 27-Hydroxycholesterol: symbol C06340
- (R,S)-Norlaudanosoline: symbol C06350
- [Methionine synthase]-cob(II)alamin: symbol C06409
- [Methionine synthase]-methylcob(I)alamin: symbol C06410
- Palmitoyl-protein: symbol C06412
- Tetradecanoic acid: symbol C06424
- (6Z,9Z,12Z)-Octadecatrienoic acid: symbol C06426
- (9Z,12Z,15Z)-Octadecatrienoic acid: symbol C06427
- Prostaglandin E3: symbol C06439
- Methylcobalamin: symbol C06453
- N-Trimethyl-2-aminoethylphosphonate: symbol C06459
- (6R)-6-(L-erythro-1,2-Dihydroxypropyl)-5,6,7,8-tetrahydro-4a-: symbol C06486
- (6R)-6-(L-erythro-1,2-Dihydroxypropyl)-7,8-dihydro-6H-pterin: symbol C06487